# Carisbamate (USAN)
KEGG drug D06573

## Properties
Formula: C9H10ClNO3
Exact mass: 215.0349
Mol weight: 215.63

## Efficacy
Antiepileptic

## Classification
Anatomical Therapeutic Chemical (ATC) classification > N NERVOUS SYSTEM > N03 ANTIEPILEPTICS > N03A ANTIEPILEPTICS > N03AX Other antiepileptics > N03AX19 Carisbamate

## Comment
Novel neuromodulator for the treatment of epilepsy and other CNS disorders
ATC code: N03AX19

## Cross-references
CAS: 194085-75-1
PubChem: 47208229
LigandBox: D06573
